Reaction: AH2 + 5-dehydro-D-fructose = D-fructose + A
Not balanced or not checked.
Compounds:
- AH2 (MNXM1102421; seedM:cpd11610)
- 5-dehydro-D-fructose (MNXM855; chebi:17011), C6H10O6, charge 0, SMILES O=C(CO)[C@@H](O)[C@H](O)C(=O)CO
- D-fructose (MNXM1363862; chebi:37721), C6H12O6, charge 0, SMILES OC[C@H]1OC(O)(CO)[C@@H](O)[C@@H]1O
- A (MNXM35; chebi:13193), H4*, charge 0, SMILES [H][*]([H])([H])[H]

The same reaction in each source database:
- ModelSEED: D-Fructose + A = 5-Dehydro-D-fructose + AH2

Names: D-fructose:acceptor 5-oxidoreductase; D-Fructose:(acceptor) 5-oxidoreductase; R00873
EC numbers: 1.1.99.11 (Transferred entry: 1.1.5.14)
Source identifiers: ModelSEED rxn05905
MetaNetX MNXR189453
